EC 3.1.3.6: 3'-nucleotidase

Reaction catalysed:
- a ribonucleoside 3'-phosphate + H2O = a ribonucleoside + phosphate
Comments:
- Wide specificity for 3'-nucleotides.
Class: Hydrolases (EC 3.-.-.-) > Acting on ester bonds (EC 3.1.-.-) > Phosphoric monoester hydrolases (EC 3.1.3.-)
Rhea reactions: a ribonucleoside 3'-phosphate + H2O = a ribonucleoside + phosphate (RHEA:10144)
Cofactors recorded on its proteins: a divalent metal cation (63), Zn(2+) (2), Mn(2+) (1), Co(2+) (1), Ni(2+) (1), Mg(2+) (1)

Swiss-Prot proteins (65 in 63 organisms):
- Bacillus subtilis (strain 168): yfkN (O34313)
- Citrobacter koseri (strain ATCC BAA-895 / CDC 4225-83 / SGSC4696): surE (A8ANV8)
- Cronobacter sakazakii (strain ATCC BAA-894) (Enterobacter sakazakii): surE (A7MJ60)
- Edwardsiella ictaluri (strain 93-146): surE (C5BGI8)
- Enterobacter sp. (strain 638): surE (A4WDU9)
- Erwinia tasmaniensis (strain DSM 17950 / CFBP 7177 / CIP 109463 / NCPPB 4357 / Et1/99): surE (B2VG26)
- Escherichia coli (strain 55989 / EAEC): surE (B7LEG2)
- Escherichia coli (strain ATCC 8739 / DSM 1576 / NBRC 3972 / NCIMB 8545 / WDCM 00012 / Crooks): surE (B1IUT5)
- Escherichia coli (strain K12 / DH10B): surE (B1XCS0)
- Escherichia coli (strain K12 / MC4100 / BW2952): surE (C4ZZP8)
- Escherichia coli (strain K12): cpdB (P08331), surE (P0A840)
- Escherichia coli (strain SE11): surE (B6I6D4)
- Escherichia coli (strain UTI89 / UPEC): surE (Q1R7U7)
- Escherichia coli O127:H6 (strain E2348/69 / EPEC): surE (B7UHG3)
- Escherichia coli O139:H28 (strain E24377A / ETEC): surE (A7ZQI8)
- Escherichia coli O157:H7: surE (P0A842)
- Escherichia coli O157:H7 (strain EC4115 / EHEC): surE (B5Z3A6)
- Escherichia coli O17:K52:H18 (strain UMN026 / ExPEC): surE (B7N6X4)
- Escherichia coli O1:K1 / APEC: surE (A1AET8)
- Escherichia coli O45:K1 (strain S88 / ExPEC): surE (B7MKL8)
- Escherichia coli O6:H1 (strain CFT073 / ATCC 700928 / UPEC): surE (P0A841)
- Escherichia coli O6:K15:H31 (strain 536 / UPEC): surE (Q0TEB4)
- Escherichia coli O7:K1 (strain IAI39 / ExPEC): surE (B7NT88)
- Escherichia coli O8 (strain IAI1): surE (B7LXF6)
- Escherichia coli O81 (strain ED1a): surE (B7MZ45)
- Escherichia coli O9:H4 (strain HS): surE (A8A3M3)
- Escherichia fergusonii (strain ATCC 35469 / DSM 13698 / CCUG 18766 / IAM 14443 / JCM 21226 / LMG 7866 / NBRC 102419 / NCTC 12128 / CDC 0568-73): surE (B7LWJ1)
- Haemophilus influenzae (strain ATCC 51907 / DSM 11121 / KW20 / Rd): cpdB (P44764)
- Klebsiella variicola (strain 342) (Klebsiella pneumoniae): surE (B5XV37)
- Penicillium sp: P24504
- Photorhabdus laumondii subsp. laumondii (strain DSM 15139 / CIP 105565 / TT01) (Photorhabdus luminescens subsp. laumondii): surE (Q7N8K4)
- Proteus mirabilis (strain HI4320): surE (B4F224)
- Salmonella arizonae (strain ATCC BAA-731 / CDC346-86 / RSK2980): surE (A9MF31)
- Salmonella choleraesuis (strain SC-B67): surE (Q57KJ7)
- Salmonella enteritidis PT4 (strain P125109): surE (B5QW15)
- Salmonella gallinarum (strain 287/91 / NCTC 13346): surE (B5RDQ0)
- Salmonella newport (strain SL254): surE (B4T454)
- Salmonella paratyphi A (strain AKU_12601): surE (B5BEY1)
- Salmonella paratyphi A (strain ATCC 9150 / SARB42): surE (Q5PEG4)
- Salmonella paratyphi B (strain ATCC BAA-1250 / SPB7): surE (A9N2D0)
- Salmonella schwarzengrund (strain CVM19633): surE (B4TTV8)
- Salmonella typhi: surE (P66882)
- Salmonella typhimurium (strain LT2 / SGSC1412 / ATCC 700720): cpdB (P26265), surE (P66881)
- Serratia proteamaculans (strain 568): surE (A8G9Z5)
- Shigella boydii serotype 18 (strain CDC 3083-94 / BS512): surE (B2TZI7)
- Shigella boydii serotype 4 (strain Sb227): surE (Q31XA6)
- Shigella dysenteriae serotype 1 (strain Sd197): surE (Q32CI6)
- Shigella flexneri: surE (Q83JY2)
- Shigella flexneri serotype 5b (strain 8401): surE (Q0T1H5)
- Shigella sonnei (strain Ss046): surE (Q3YYB8)
- Sodalis glossinidius (strain morsitans): surE (Q2NVM2)
- Wigglesworthia glossinidia brevipalpis: surE (Q8D2P7)
- Yersinia enterocolitica: cpdB (P53052)
- Yersinia enterocolitica serotype O:8 / biotype 1B (strain NCTC 13174 / 8081): surE (A1JJT7)
- Yersinia pestis: surE (Q8ZBP9)
- Yersinia pestis (strain Pestoides F): surE (A4TQ00)
- Yersinia pestis bv. Antiqua (strain Angola): surE (A9R116)
- Yersinia pestis bv. Antiqua (strain Antiqua): surE (Q1C475)
- Yersinia pestis bv. Antiqua (strain Nepal516): surE (Q1CLR3)
- Yersinia pseudotuberculosis serotype I (strain IP32953): surE (Q66EC0)
- Yersinia pseudotuberculosis serotype IB (strain PB1/+): surE (B2K580)
- Yersinia pseudotuberculosis serotype O:1b (strain IP 31758): surE (A7FLX5)
- Yersinia pseudotuberculosis serotype O:3 (strain YPIII): surE (B1JJF5)
